carm1 and regulation of the estrogen receptor

Organism: Homo sapiens
Source: BioCarta (as imported by the Pathway Interaction Database) carmerpathway

Outcomes:
- histone acetylation: activators (+): Estrogen/ER alpha/Estrogen/ER alpha/GRIP1/CARM1/p300(Me)/CBP(Me)
- histone methylation: activators (+): Estrogen/ER alpha/Estrogen/ER alpha/GRIP1/CARM1/p300(Me)/CBP(Me)

Steps (the source gives no order; links and order are inferred where one step's product is used by another):

Step 1: Transport
Estrogen [extracellular region] -> Estrogen [cytoplasm]
Leads to: step 2

Step 2: Complex assembly
ER alpha (ESR1) + Estrogen [cytoplasm] -> Estrogen/ER alpha
Where:
  Estrogen/ER alpha = complex of Estrogen, ER alpha (ESR1)
Leads to: step 3

Step 3: Complex assembly
2 Estrogen/ER alpha -> Estrogen/Estrogen/ER alpha/ER alpha [cytoplasm]
Where:
  Estrogen/Estrogen/ER alpha/ER alpha = complex of 2 Estrogen, 2 ER alpha (ESR1)
Leads to: step 4

Step 4: Transport
Estrogen/Estrogen/ER alpha/ER alpha [cytoplasm] -> Estrogen/Estrogen/ER alpha/ER alpha [nucleus]
Leads to: step 6

Step 5
p300/CBP {form 1} -> p300/CBP {form 2}
Compartment: nucleus
Catalysed by: CARM1
Where:
  p300/CBP {form 1} = complex of histone acetyltransferase (CREBBP), p300 (EP300)
  p300/CBP {form 2} = complex of histone acetyltransferase (CREBBP) {active}, p300 (EP300) {active}
Leads to: step 6

Step 6: Complex assembly
Estrogen/Estrogen/ER alpha/ER alpha + GRIP1 + p300/CBP {form 2} + CARM1 -> Estrogen/ER alpha/Estrogen/ER alpha/GRIP1/CARM1/p300(Me)/CBP(Me)
Compartment: nucleus
Catalysed by: Estrogen receptor activators
Negative regulators: Estrogen receptor inhibitors
Where:
  Estrogen/ER alpha/Estrogen/ER alpha/GRIP1/CARM1/p300(Me)/CBP(Me) = complex of 2 Estrogen, histone acetyltransferase (CREBBP) {active}, p300 (EP300) {active}, GRIP1, 2 ER alpha (ESR1), CARM1
Leads to: step 9, step 7, histone acetylation, histone methylation

Step 7: Complex assembly
Estrogen/ER alpha/Estrogen/ER alpha/GRIP1/CARM1/p300(Me)/CBP(Me) [nucleus] -> histone acetyltransferase (CREBBP) {active} [nucleus] + Estrogen/ER alpha/Estrogen/ER alpha/GRIP1/CARM1/p300(Me)
Where:
  Estrogen/ER alpha/Estrogen/ER alpha/GRIP1/CARM1/p300(Me) = complex of 2 Estrogen, p300 (EP300) {active}, GRIP1, 2 ER alpha (ESR1), CARM1
Leads to: step 8

Step 8: Transport
histone acetyltransferase (CREBBP) {active} [nucleus] -> histone acetyltransferase (CREBBP) {active} [cytoplasm]

Step 9: Gene expression
Product: Steroid receptor activated factors
Activators (+): MEF2 polypeptide C (MEF2C) [nucleus] | Estrogen/ER alpha/Estrogen/ER alpha/GRIP1/CARM1/p300(Me)/CBP(Me) [nucleus]

Members (6): CARM1, CREBBP, EP300, ESR1, GRIP1, MEF2C